2-Oxodecanoic acid
KEGG compound C13945
Also called: 2-Oxodecanoate

Properties
  Formula: C10H18O3
  Exact mass: 186.1256
  Mol weight: 186.2481

Classification
  Lipids > FA  Fatty acyls > FA01 Fatty Acids and Conjugates > FA0106 Oxo fatty acids

Cross-references
  PubChem: 854188
  ChEBI: 34301
  LIPIDMAPS: LMFA01060001
  3DMET: B04615
  NIKKAJI: J206.111B
